Pathway figure: Signaling pathway involving mTORC1
Paper: mTOR, a Potential Target to Treat Autism Spectrum Disorder. Atsushi Sato. CNS Neurol Disord Drug Targets. 2016 Jun;15(5):533-543. PMC5070418, F1
Text mining of the figure suggests these Homo sapiens genes: RYK, KRAS, NF1, PTEN, TSC1, TSC2, RHEB, ULK1, EIF4E

Caption: Signaling pathway involving mTORC1. Various stimuli converge on mTORC1 pathway via a number of routes. mTORC1 activation impacts on different cellular physiology, such as protein synthesis, cap-dependent mRNA translation, and autophagy. Here mutations in TSC1/2, PTEN, FMR1, and NF1 cause constitutive mTORC1 activation and syndromic ASD. Akt, protein kinase B; eIF4E, eukaryotic initiation factor 4E; ERK, extracellular signal-regulated kinase; 4E-BP, 4E-binding protein; FMRP, fragile X mental retardation protein; GSK3, glycogen synthase kinase 3; IR, insulin receptor; MAP2K, mitogen-activated protein kinase kinase; mGluR, metabotropic glutamate receptor; mTOR, mammalian target of rapamycin; NF1, neurofibromin; NMDAR, NMDA receptor; PDK, phosphoinositide-dependent kinase; PI3K, phosphatidylinositol 3-kinase; PTEN, phosphatase and tensin homolog; RAS, rat sarcoma; Rheb, Ras homolog enriched in brain; RYK, receptor-like tyrosine kinase; S6K, p70 ribosomal S6 kinase; TSC, tuberous sclerosis complex; ULK1, unc51-like kinase 1.
